RISC-loading complex, PRKRA variant
Organism: Homo sapiens
Complex Portal accession: CPX-1072
Also called: PACT-containing RISC-loading complex
Assembly: Heterodimer

Binds to precursor miRNAs (pre-miRNAs). DICER then cleaves approximately 22 nucleotides from the 5' end of the stem-loop to form mature double-stranded miRNAs. The duplex miRNA is then loaded onto Argonaute (AGO) proteins which, with the scaffolding proteins TNRC6, form the RNA-induced silencing complex (RISC). During this loading process, the passenger strand is removed from the RNA duplex leaving the guide strand. May also process pre-siRNAs.

Gene Ontology: miRNA binding (GO:0035198); double-stranded RNA binding (GO:0003725); RISC-loading complex (GO:0070578); RISC complex assembly (GO:0070922); pre-miRNA processing (GO:0031054); production of miRNAs involved in gene silencing by miRNA (GO:0035196); endoribonuclease activity (GO:0004521)

Components:
1. PRKRA (Interferon-inducible double-stranded RNA-dependent protein kinase activator A, UniProt O75569), 1 copy
2. DICER1 (Endoribonuclease Dicer, UniProt Q9UPY3), 1 copy

EC: 3.1.26.3
Evidence: physical interaction evidence used in manual assertion (ECO:0000353); intact:EBI-8031712
References: PMID 23661684